Organism: Mus musculus
Source: CORUM 5.0

Subunits:
1. Pin1
2. Ppp2cb
3. Ppp2r1a
4. Ppp2r2a
5. Raf1

Complex: RAF1 complex (Pin1, Raf1, Ppp2cb, Ppp2r1a, Ppp2r2a)